Organism: Salinibacter ruber (strain DSM 13855 / M31)

Sub-pathway: pyruvate from D-glyceraldehyde 3-phosphate
Step 2 of 5: Phosphoglycerate kinase, gene pgk (SRU_1199), UniProt Q2S3A7, EC 2.7.2.3
  (2R)-3-phosphoglycerate + ATP = (2R)-3-phospho-glyceroyl phosphate + ADP [RHEA:14801]
  Location: Cytoplasm
  Evidence for the pathway: by sequence model
Step 3 of 5: 2,3-bisphosphoglycerate-independent phosphoglycerate mutase, gene gpmI (SRU_2355), UniProt Q2S026, EC 5.4.2.12
  (2R)-2-phosphoglycerate = (2R)-3-phosphoglycerate [RHEA:15901]
  Cofactors: Mn(2+)
  Function: Catalyzes the interconversion of 2-phosphoglycerate and 3-phosphoglycerate.
  Evidence for the pathway: by sequence model
Step 4 of 5: Enolase, gene eno (SRU_0787), UniProt Q2S4F8, EC 4.2.1.11
  (2R)-2-phosphoglycerate = phosphoenolpyruvate + H2O [RHEA:10164]
  Cofactors: Mg(2+)
  Location: Cytoplasm. Secreted. Cell surface
  Function: Catalyzes the reversible conversion of 2-phosphoglycerate (2-PG) into phosphoenolpyruvate (PEP). It is essential for the degradation of carbohydrates via glycolysis.
  Evidence for the pathway: by sequence model

Pathway: glycolysis (carbohydrate degradation) in Salinibacter ruber (strain DSM 13855 / M31).
